MNXR122959: 3-S-methylmercaptopropionate S-demethylase

Reaction: 3-sulfanylpropanoate (MNXM10054) + a 5-methyltetrahydrofolate (MNXM1101162) = a tetrahydrofolate (MNXM13027) + 3-(methylsulfanyl)propanoate (MNXM727957)
Not balanced or not checked.
EC numbers: 2.1.1

The same reaction in each source database:
- MetaCyc RXN-9738 (3-S-methylmercaptopropionate S-demethylase): 3-(methylsulfanyl)propanoate + a tetrahydrofolate => 3-sulfanylpropanoate + a 5-methyltetrahydrofolate
